Sigmulon: sigma70 sigmulon (part 7 of 7)
Species: Escherichia coli K-12 MG1655
Database: RegulonDB 14.5

Promoters:
- hscBp (first gene hscB, [Fe-S] cluster biosynthesis co-chaperone HscB); -35 box ATACCG; -10 box TCGCCT; weak evidence; PMID 14529615, 7665466
- icdAp2 (first gene icd, isocitrate dehydrogenase); -35 box TTCAGA; -10 box TATAGC; strong evidence; PMID 14529615, 9922253
- gapAp1 (first gene gapA, glyceraldehyde-3-phosphate dehydrogenase A); -35 box TTGACG; -10 box AATTTT; confirmed evidence; PMID 14529615, 15250823, 19838295, 8300536, 9851989
- gapAp3 (first gene gapA, glyceraldehyde-3-phosphate dehydrogenase A); -35 box ATCACA; -10 box TAAAAT; strong evidence; PMID 14529615, 8300536
- gapAp4 (first gene gapA, glyceraldehyde-3-phosphate dehydrogenase A); -35 box TTAACA; -10 box TAAACT; strong evidence; PMID 14529615, 8300536
- rpsUp3 (first gene rpsU, 30S ribosomal subunit protein S21); -35 box TAAAATTCC; -10 box TGAAAT; strong evidence; PMID 21398637, 6222240
- pykFp (first gene pykF, pyruvate kinase 1); -35 box TTTCCT; -10 box TATAAT; weak evidence; PMID 14529615, 8550429, 7559366
- nlpDp1 (first gene nlpD, murein hydrolase activator NlpD); -35 box TTATTT; -10 box TATCGT; strong evidence; PMID 14529615, 7997184
- nlpDp2 (first gene nlpD, murein hydrolase activator NlpD); -35 box TTCAGT; -10 box TAATTA; strong evidence; PMID 14529615, 7997184
- uppp (first gene upp, uracil phosphoribosyltransferase); -35 box TTGCCG; -10 box TATAAT; strong evidence; PMID 11114920, 14529615, 32916947, 1371255, 9352914
- rpoSp (first gene rpoS, RNA polymerase sigma factor RpoS); -35 box TTGCGT; -10 box TATTCT; strong evidence; PMID 14529615, 7642494, 8208244
- epdp (first gene epd, D-erythrose-4-phosphate dehydrogenase); -35 box TTCCTT; -10 box TATCCT; confirmed evidence; PMID 14529615, 16102000, 19838295, 9851989
- nuoAp2 (first gene nuoA, NADH:quinone oxidoreductase subunit A); -35 box TTAGCT; -10 box TACAGT; strong evidence; PMID 14529615, 7690854, 7565112
- clpAp1 (first gene clpA, ATP-dependent Clp protease ATP-binding subunit ClpA); -35 box TTGACG; -10 box TATGAT; strong evidence; PMID 14529615, 2186030
- cspDp (first gene cspD, DNA replication inhibitor CspD); -35 box TTGACG; -10 box TAAATT; strong evidence; PMID 14529615, 9260955, 31992590
- hyaAp (first gene hyaA, hydrogenase 1 small subunit); -35 box TTGTAT; -10 box TACGCT; weak evidence; PMID 10537212, 14529615, 9079897
- corAp (first gene corA, Ni(2+)/Co(2+)/Mg(2+) transporter); -35 box TTGACG; -10 box TAACAT; weak evidence; PMID 14529615, 8314774
- creAp (first gene creA, PF05981 family protein CreA); -35 box TTGAGA; -10 box TATGTT; weak evidence; PMID 14529615, 3531171
- fliDp2 (first gene fliD, flagellar filament capping protein); -35 box ATTAAA; -10 box TAAACT; weak evidence; PMID 14529615, 15941987, 1527488
- soxRp (first gene soxR, DNA-binding transcriptional dual regulator SoxR); -35 box TTCGTT; -10 box TATAAT; weak evidence; PMID 14529615, 9564045, 1708380
- mprAp (first gene mprA, DNA-binding transcriptional regulator MprA); -35 box TTTACT; -10 box TACTAT; strong evidence; PMID 10991887, 14529615, 7730261
- ppiDp2 (first gene ppiD, periplasmic folding chaperone); -35 box TTGTAT; -10 box TCTTGT; strong evidence; PMID 14529615, 9670013
- ppiAp1 (first gene ppiA, peptidyl-prolyl cis-trans isomerase A); -35 box ATGGCC; -10 box TAGAAT; strong evidence; PMID 14529615, 16861804, 7715459
- ppiAp2 (first gene ppiA, peptidyl-prolyl cis-trans isomerase A); -35 box ATAAAA; -10 box TATATT; weak evidence; PMID 14529615, 7715459
- ppiAp3 (first gene ppiA, peptidyl-prolyl cis-trans isomerase A); -35 box TTGCTA; -10 box GATTTT; weak evidence; PMID 14529615, 7715459
- ppiAp4 (first gene ppiA, peptidyl-prolyl cis-trans isomerase A); -35 box TTTAAA; -10 box TAAATT; weak evidence; PMID 14529615, 7715459
- cadBp (first gene cadB, lysine:cadaverine antiporter); -35 box TTTAGG; -10 box TAATCT; weak evidence; PMID 1370290, 14529615
- dcuBp1 (first gene dcuB, anaerobic C4-dicarboxylate transporter DcuB); -10 box AAAAAT; unrated evidence; PMID 9852003
- glnBp1 (first gene glnB, nitrogen regulatory protein PII-1); -35 box TTCAAG; -10 box TACGTT; weak evidence; PMID 14529615, 8388874, 8412694
- cvpAp1 (first gene cvpA, colicin V production protein); -35 box CTACGC; -10 box TAGAAT; confirmed evidence; PMID 14529615, 21398637, 2991286, 3040734, 12907708
- yhfAp (first gene yhfA, OsmC family protein YhfA); -35 box ATGCAG; -10 box TAGCAT; strong evidence; PMID 14529615, 1715982
- rcsAp (first gene rcsA, DNA-binding transcriptional activator RcsA); -35 box TTTACT; -10 box AATTAT; weak evidence; PMID 14529615, 7534408
- rpoEp2a (first gene rpoE, RNA polymerase sigma factor RpoE); -35 box ATGCGT; -10 box GACACT; strong evidence; PMID 14529615, 16159766, 27629414, 7889934, 7889935, 9159522, 31992590, 17416652
- rpoNp (first gene rpoN, RNA polymerase sigma factor RpoN); -35 box TTAAGC; -10 box AAGACT; weak evidence; PMID 14529615, 8025669
- glmUp1 (first gene glmU, fused N-acetylglucosamine-1-phosphate uridyltransferase and glucosamine-1-phosphate acetyltransferase); -35 box TTTTTT; -10 box TAAATT; strong evidence; PMID 14529615, 7545108
- glmUp2 (first gene glmU, fused N-acetylglucosamine-1-phosphate uridyltransferase and glucosamine-1-phosphate acetyltransferase); -35 box CTGCAG; -10 box GAAAAT; strong evidence; PMID 14529615, 7545108
- aspVp (first gene aspV, tRNA-Asp(GUC)); -35 box TTGACG; -10 box TAATAT; weak evidence; PMID 14529615
- thrWp (first gene thrW, tRNA-Thr(CGU)); -35 box TTGACG; -10 box TAACCT; weak evidence; PMID 14529615
- argUp (first gene argU, tRNA-Arg(UCU)); -35 box TTGACT; -10 box TATAAT; weak evidence; PMID 14529615
- lysTp (first gene lysT, tRNA-Lys(UUU)); -35 box TTGCGC; -10 box TATATG; weak evidence; PMID 14529615
- valVp (first gene valV, tRNA-Val(GAC)); -35 box TTGCCA; -10 box TAATAT; strong evidence; PMID 14529615, 17981836
- asnTp (first gene asnT, tRNA-Asn(GUU)); -35 box TTGACA; -10 box TATTCG; weak evidence; PMID 14529615
- asnUp (first gene asnU, tRNA-Asn(GUU)); -35 box TTGACA; -10 box TAAGAT; weak evidence; PMID 14529615
- asnVp (first gene asnV, tRNA-Asn(GUU)); -35 box TTGACA; -10 box TAATAT; weak evidence; PMID 14529615
- proLp (first gene proL, tRNA-Pro(GGG)); -35 box TTGCAA; -10 box TATTAG; weak evidence; PMID 14529615
- argWp (first gene argW, tRNA-Arg(CCU)); -35 box TTACCC; -10 box TATACT; weak evidence; PMID 14529615
- valUp (first gene valU, tRNA-Val(UAC)); -35 box TTGACT; -10 box TATAAT; weak evidence; PMID 14529615
- metZp (first gene metZ, tRNA-initiator Met(CAU)); -35 box TTGCAT; -10 box TATAGT; weak evidence; PMID 14529615, 2843439
- pheVp (first gene pheV, tRNA-Phe(GAA)); -35 box TTGACG; -10 box TAATGC; weak evidence; PMID 14529615
- ileXp (first gene ileX, tRNA-Ile(CAU)); -35 box CTGGAT; -10 box TATAAT; weak evidence; PMID 14529615
- argXp (first gene argX, tRNA-Arg(CCG)); -35 box TAGACA; -10 box TATTAT; confirmed evidence; PMID 15780938, 7680341, 11035017
- thrUp (first gene thrU, tRNA-Thr(UGU)); -35 box TTGCAT; -10 box TAGAAT; weak evidence; PMID 14529615, 2990906, 6168388
- glyVp (first gene glyV, tRNA-Gly(GCC)); -35 box TTGCAG; -10 box TATAAT; weak evidence; PMID 14529615
- leuXp (first gene leuX, tRNA-Leu(CAA)); -35 box TTGCAT; -10 box TATAAT; weak evidence; PMID 14529615
- metTp (first gene metT, tRNA-Met(CAU)); -35 box TTGACG; -10 box CATAAT; weak evidence; PMID 14529615
- serWp2 (first gene serW, tRNA-Ser(GGA)); -35 box TTGACC; -10 box TATAGT; weak evidence; PMID 14529615, 7518257
- serTp (first gene serT, tRNA-Ser(UGA)); -10 box TATAGT; strong evidence; PMID 21398637
- serXp (first gene serX, tRNA-Ser(GGA)); -35 box TTGACC; -10 box TAAATT; weak evidence; PMID 14529615
- tyrTp (first gene tyrT, tRNA-Tyr(GUA)); -35 box TTTACA; -10 box TATGAT; confirmed evidence; PMID 12054813, 12888342, 14529615, 21398637, 7685276, 9218806
- glyWp (first gene glyW, tRNA-Gly(GCC)); -35 box TTGACT; -10 box TAGAAT; weak evidence; PMID 14529615
- serUp (first gene serU, tRNA-Ser(CGA)); -35 box TTAAAA; -10 box CATCAT; weak evidence; PMID 14529615
- alaWp (first gene alaW, tRNA-Ala(GGC)); -35 box TTGACA; -10 box TATGAT; weak evidence; PMID 14529615
- serVp (first gene serV, tRNA-Ser(GCU)); -35 box TTGACT; -10 box TAATAT; weak evidence; PMID 14529615
- glyUp (first gene glyU, tRNA-Gly(CCC)); -35 box TTGCTA; -10 box TATAAT; weak evidence; PMID 14529615
- metYp2 (first gene metY, tRNA-initiator Met(CAU)); -35 box TTGACA; -10 box TATAAT; strong evidence; PMID 14529615, 1692017, 30916329
- leuUp (first gene leuU, tRNA-Leu(GAG)); -35 box TTCATC; -10 box TAACAT; weak evidence; PMID 14529615
- proKp (first gene proK, tRNA-Pro(CGG)); -35 box TTGACG; -10 box TAAGAT; weak evidence; PMID 14529615
- pheUp (first gene pheU, tRNA-Phe(GAA)); -35 box TTGACG; -10 box TAATGC; weak evidence; PMID 14529615
- leuQp (first gene leuQ, tRNA-Leu(CAG)); -35 box TTGACG; -10 box TAGAAT; weak evidence; PMID 14529615
- cddp (first gene cdd, cytidine/deoxycytidine deaminase); -35 box ATCACA; -10 box TAAACT; strong evidence; PMID 1327747, 14529615, 2575702
- uxuAp (first gene uxuA, D-mannonate dehydratase); -35 box TTGACA; -10 box TAGAAC; strong evidence; PMID 14529615, 8892825
- rihBp (first gene rihB, pyrimidine-specific ribonucleoside hydrolase RihB); -35 box TTAGCA; -10 box TAAGAT; strong evidence; PMID 11101674, 14529615
- putPp1 (first gene putP, proline:Na+ symporter); -35 box GTGTCG; -10 box TAATGT; strong evidence; PMID 14529615, 3325781
- pntAp (first gene pntA, pyridine nucleotide transhydrogenase subunit α); -35 box TTGTTA; -10 box TAACAT; weak evidence; PMID 14529615, 3525165
- napFp1 (first gene napF, ferredoxin-type protein); -35 box ATGCAT; -10 box TATCTT; strong evidence; PMID 13129959, 14529615, 7643383, 8432709, 9696769
- xapRp1 (first gene xapR, DNA-binding transcriptional activator XapR); -35 box GTGAAA; -10 box TAATTT; weak evidence; PMID 14529615, 7559336, 16892065
- xapRp2 (first gene xapR, DNA-binding transcriptional activator XapR); -35 box TTCCTG; -10 box TATTAT; weak evidence; PMID 14529615, 7559336, 16892065
- fliLp1 (first gene fliL, flagellar protein FliL); -35 box TTTGTT; -10 box GATAAT; weak evidence; PMID 14529615, 8866483
- glcDp (first gene glcD, glycolate dehydrogenase, predicted FAD-linked subunit); -35 box TAGACG; -10 box TAATAA; weak evidence; PMID 14529615, 9880556
- glcCp (first gene glcC, DNA-binding transcriptional dual regulator GlcC); -35 box TTAACT; -10 box CATAAT; weak evidence; PMID 14529615, 9880556
- torRp (first gene torR, DNA-binding transcriptional dual regulator TorR); -35 box TGGTCA; -10 box CAGAAT; strong evidence; PMID 10648521, 14529615, 8083154
- ssuEp (first gene ssuE, NADPH-dependent FMN reductase); -35 box TTGGAA; -10 box CAGACT; strong evidence; PMID 10506196, 14529615
- mgtAp1 (first gene mgtL, leader peptide MgtL); -35 box TTATCG; -10 box TATTAT; strong evidence; PMID 10464230, 12123454, 12813061, 14529615
- copAp (first gene copA, Cu+ exporting P-type ATPase|soluble Cu+ chaperone); -35 box TTGACC; -10 box TAACCT; strong evidence; PMID 10915804, 11136469, 11167016
- aroKp1 (first gene aroK, shikimate kinase 1); -35 box TTGACG; -10 box CATACA; strong evidence; PMID 14529615, 1630320
- aroKp2 (first gene aroK, shikimate kinase 1); -35 box TTGCCA; -10 box TAATTT; strong evidence; PMID 14529615, 1630320
- damXp (first gene damX, cell division protein DamX); -35 box TTTAGT; -10 box TATTAT; strong evidence; PMID 14529615, 1630320
- damp1 (first gene dam, DNA adenine methyltransferase); -35 box TTGAAA; -10 box TACACT; strong evidence; PMID 14529615, 1630320
- damp2 (first gene dam, DNA adenine methyltransferase); -35 box ATCAAG; -10 box TATCGT; strong evidence; PMID 14529615, 1581360, 1630320
- lysCp2 (first gene lysC, aspartate kinase III); -35 box TGTAAA; -10 box TATTAG; strong evidence; PMID 14529615, 9812360
- lysCp1 (first gene lysC, aspartate kinase III); -35 box TGACAA; -10 box TATAAA; strong evidence; PMID 14529615, 6312411
- pgip (first gene pgi, glucose-6-phosphate isomerase); -35 box ATCACA; -10 box TACAAT; confirmed evidence; PMID 14529615, 19838295, 2549364, 32413369
- ribAp1 (first gene ribA, GTP cyclohydrolase 2); -35 box TTAGGT; -10 box CAAAAT; weak evidence; PMID 14529615, 8709966
- mreBp1 (first gene mreB, dynamic cytoskeletal protein MreB); -35 box TTGTCG; -10 box TAAAGT; weak evidence; PMID 14529615, 17090951
- ribAp2 (first gene ribA, GTP cyclohydrolase 2); -35 box TTGACA; -10 box AACGAT; weak evidence; PMID 14529615, 8709966
- arcAp1 (first gene arcA, DNA-binding transcriptional dual regulator ArcA); -35 box TTATGT; -10 box TAGGAT; weak evidence; PMID 14529615, 8022271
- arcAp2 (first gene arcA, DNA-binding transcriptional dual regulator ArcA); -35 box TTATGT; -10 box TAGGAT; weak evidence; PMID 14529615, 8022271
- hybOp1 (first gene hybO, hydrogenase 2 small subunit); -35 box TTCGTT; -10 box TATCAT; confirmed evidence; PMID 10537212, 14529615, 19838305, 24146601
- arcAp3 (first gene arcA, DNA-binding transcriptional dual regulator ArcA); -35 box TTGGGT; -10 box TATGTT; weak evidence; PMID 14529615, 8022271
- arcAp4 (first gene arcA, DNA-binding transcriptional dual regulator ArcA); -35 box ATGATT; -10 box TACAAT; weak evidence; PMID 14529615, 8022271
- arcAp6 (first gene arcA, DNA-binding transcriptional dual regulator ArcA); -35 box TCGACA; -10 box TATTAG; strong evidence; PMID 14529615, 8022271
- arcAp7 (first gene arcA, DNA-binding transcriptional dual regulator ArcA); -35 box TTTACT; -10 box TATTTC; strong evidence; PMID 14529615, 8022271
- putAp (first gene putA, fused DNA-binding transcriptional repressor / proline dehydrogenase / 1-pyrroline-5-carboxylate dehydrogenase PutA); -35 box TTGCAC; -10 box GATATT; strong evidence; PMID 14529615, 3325781
- ompRp1 (first gene ompR, DNA-binding transcriptional dual regulator OmpR); -35 box ATCAAT; -10 box TATACT; strong evidence; PMID 1310090, 14529615, 1885551
- ompRp3 (first gene ompR, DNA-binding transcriptional dual regulator OmpR); -35 box TTCATA; -10 box GAACGT; strong evidence; PMID 1310090, 14529615
- ompRp4 (first gene ompR, DNA-binding transcriptional dual regulator OmpR); -35 box TTGATA; -10 box TAACGT; strong evidence; PMID 1310090, 14529615
- lldPp (first gene lldP, lactate/glycolate:H+ symporter LldP); -35 box TTGCCA; -10 box TAACCA; strong evidence; PMID 14529615, 18263722, 8892825
- fimAp (first gene fimA, type 1 fimbriae major subunit); -35 box TCTCAA; -10 box ATCATA; strong evidence; PMID 14529615, 7510658, 9108285, 2863818
- fimEp (first gene fimE, regulator for fimA); -35 box TTGTTA; -10 box GAAAAT; strong evidence; PMID 14529615, 7510658
- acnAp1 (first gene ymiC, protein YmiC); -35 box CTGGCA; -10 box AAGCCT; strong evidence; PMID 14529615, 9421904
- acnAp2 (first gene acnA, aconitate hydratase 1); -35 box TTACGC; -10 box TAATAT; strong evidence; PMID 14529615, 19838305, 9421904
- acnBp1 (first gene acnB, AcnB); -35 box TTAACA; -10 box TATTCT; strong evidence; PMID 14529615, 19838305, 9421904
- aldAp (first gene aldA, aldehyde dehydrogenase A); -35 box TTCCGT; -10 box TAATTA; strong evidence; PMID 14529615, 9202484, 10071223
- bcpp (first gene bcp, thiol peroxidase); -35 box TGTACA; -10 box CAGTAT; weak evidence; PMID 14529615, 9537378
- cblp (first gene cbl, DNA-binding transcriptional activator Cbl); -35 box TTGTTA; -10 box AACAAT; weak evidence; PMID 14529615, 8529872
- csiEp (first gene csiE, stationary phase-inducible protein CsiE); -35 box TTCCCT; -10 box AACTTT; strong evidence; PMID 14529615, 8596457
- gcvRp1 (first gene gcvR, transcriptional regulator GcvR); -35 box TTGTAT; -10 box TTTCCT; weak evidence; PMID 14529615, 9537378
- gltXp1 (first gene gltX, glutamate—tRNA ligase); -35 box TTGCGC; -10 box AATAAT; strong evidence; PMID 14529615, 9570400
- gltXp2 (first gene gltX, glutamate—tRNA ligase); -35 box TTGTCA; -10 box TAAGGT; strong evidence; PMID 14529615, 9570400
- gltXp3 (first gene gltX, glutamate—tRNA ligase); -35 box TTGAGG; -10 box TAGAAT; strong evidence; PMID 14529615, 9570400
- pqiAp1 (first gene pqiA, intermembrane transport protein PqiA); -35 box GTAAAA; -10 box TATAAA; strong evidence; PMID 14529615, 32916947, 7751275, 8899708
- tpxp (first gene tpx, lipid hydroperoxide peroxidase); -35 box TTGCTG; -10 box TAAACT; strong evidence; PMID 14529615, 8630014
- hemNp (first gene hemN, coproporphyrinogen III dehydrogenase); -35 box TTATCT; -10 box TAAACT; weak evidence; PMID 14529615, 7768836
- arsRp (first gene arsR, DNA-binding transcriptional repressor ArsR); -35 box TTGACT; -10 box GACACT; strong evidence; PMID 14529615, 8576202, 8764681
- caiFp (first gene caiF, DNA-binding transcriptional activator CaiF); -35 box CTCACA; -10 box TACTAT; weak evidence; PMID 14529615, 8631699
- fixAp (first gene fixA, putative electron transfer flavoprotein FixA); -35 box GTGACA; -10 box TAAAGT; strong evidence; PMID 14529615, 8631699
- lysPp (first gene lysP, lysine:H+ symporter); -35 box CTGCCG; -10 box TACAAT; weak evidence; PMID 14529615, 8808945
- cmoMp (first gene cmoM, tRNA cmo5U34 methyltransferase); -35 box TTGCCA; -10 box TAAAAA; weak evidence; PMID 14529615, 8566713
- ychQp (first gene ychQ, SirB family protein YchQ); -35 box ATGACG; -10 box TATGGT; strong evidence; PMID 14529615, 7543480
- kdsAp (first gene kdsA, 3-deoxy-D-manno-octulosonate 8-phosphate synthase); -35 box TTTATG; -10 box TAACAT; strong evidence; PMID 14529615, 3039295, 7543480
- rpsMp2 (first gene rpsM, 30S ribosomal subunit protein S13); -35 box TTGCAA; -10 box TAGATT; confirmed evidence; PMID 14529615, 19838305, 6154696, 31992590
- arcAp5 (first gene arcA, DNA-binding transcriptional dual regulator ArcA); -35 box TTGGAT; -10 box TATGAT; strong evidence; PMID 14529615, 8022271
- cydAp2 (first gene cydA, cytochrome bd-I subunit 1); -35 box TTTATT; -10 box TAATAT; strong evidence; PMID 14529615, 16140472, 9302022
- cutAp (first gene cutA, copper binding protein CutA); -35 box CTAACA; -10 box TATAGT; strong evidence; PMID 14529615, 7623667
- cmkp (first gene cmk, cytidylate kinase); -35 box TTAACG; -10 box TATAAT; strong evidence; PMID 14529615, 6384724
- napFp2 (first gene napF, ferredoxin-type protein); -35 box ATGCAT; -10 box TATCTT; strong evidence; PMID 13129959, 14529615, 9696769, 12644479
- plaRp (first gene plaR, DNA-binding transcriptional repressor PlaR); -35 box TTAACA; -10 box AATTTC; strong evidence; PMID 10913096, 14529615
- gadBp (first gene gadB, glutamate decarboxylase B); -35 box TTGCTT; -10 box TACTTT; strong evidence; PMID 11238978, 12867478, 14529615, 19352034
- gadAp (first gene gadA, glutamate decarboxylase A); -35 box TTGCTT; -10 box TACTTT; strong evidence; PMID 11238978, 12867478, 14529615, 19352034
- xapAp (first gene xapA, xanthosine phosphorylase); -35 box TTGGTA; -10 box TATAAA; strong evidence; PMID 14529615, 7559336
- modAp2 (first gene modA, molybdate ABC transporter periplasmic binding protein); -35 box CTGCTG; -10 box TATATT; strong evidence; PMID 14529615, 7860583
- acpPp (first gene acpP, acyl carrier protein); strong evidence; PMID 8655562
- dadAp1 (first gene dadA, D-amino acid dehydrogenase); -35 box ATAAAA; -10 box TATTTT; strong evidence; PMID 10216857, 14529615, 8955407, 9648752
- dadAp3 (first gene dadA, D-amino acid dehydrogenase); -35 box CTGAGT; -10 box TATTAT; strong evidence; PMID 10216857, 14529615, 8955407, 9648752
- garPp (first gene garP, galactarate/D-glucarate transporter GarP); -35 box CTCATA; -10 box AATAAT; weak evidence; PMID 10762278, 14529615
- rncp (first gene rnc, RNase III); -35 box CTAACG; -10 box TAGAAT; weak evidence; PMID 14529615, 8971718
- hupBp2 (first gene hupB, DNA-binding protein HU-β); -35 box TTGTAA; -10 box TATAAC; strong evidence; PMID 14529615, 2187099, 8913296
- hupBp3 (first gene hupB, DNA-binding protein HU-β); -35 box TTGCCA; -10 box TAAGTT; strong evidence; PMID 14529615, 2187099, 8913296
- xseAp (first gene xseA, exodeoxyribonuclease VII subunit XseA); -35 box TTGCTA; -10 box TATCGA; weak evidence; PMID 14529615, 8828209
- paaAp (first gene paaA, phenylacetyl-CoA 1,2-epoxidase, monooxygenase subunit); -35 box ATACAA; -10 box TATTGT; strong evidence; PMID 14529615, 9748275
- cfap1 (first gene cfa, cyclopropane fatty acyl phospholipid synthase); -35 box TTGTAT; -10 box TATACT; strong evidence; PMID 10747855, 14529615, 8022273
- acrAp (first gene acrA, multidrug efflux pump membrane fusion lipoprotein AcrA); -35 box TTTACA; -10 box TACCAT; weak evidence; PMID 10564485, 11886757, 14523115, 14529615, 16885437
- poxBp1 (first gene poxB, pyruvate oxidase); -35 box TTCCCC; -10 box TAAACT; confirmed evidence; PMID 14529615, 19838295, 8022274, 8631665
- pqiAp2 (first gene pqiA, intermembrane transport protein PqiA); -35 box CTGTAA; -10 box TAAGCT; strong evidence; PMID 14529615, 8899708
- rpsAp1 (first gene rpsA, 30S ribosomal subunit protein S1); -35 box TTGCAG; -10 box TAACTT; strong evidence; PMID 6384724
- rnbp1 (first gene rnb, RNase II); -35 box TTGAGC; -10 box TACAAT; strong evidence; PMID 14529615, 8932710
- rnbp2 (first gene rnb, RNase II); -35 box TTGCCG; -10 box TAAAAC; strong evidence; PMID 14529615, 8932710
- yiaKp1 (first gene yiaK, 2,3-diketo-L-gulonate reductase); -35 box TTGCCT; -10 box TATATT; strong evidence; PMID 10913096, 14529615
- dcuAp1 (first gene dcuA, C4-dicarboxylate transporter DcuA); -35 box TAGTAC; -10 box TCAGAT; strong evidence; PMID 24146601, 9852003
- aroPp2 (first gene aroP, aromatic amino acid:H+ symporter AroP); -35 box TTGATC; -10 box AACAAT; strong evidence; PMID 14529615, 9209034
- paaXp (first gene paaX, DNA-binding transcriptional repressor PaaX); -35 box GGGCCA; -10 box TATGAT; strong evidence; PMID 14529615, 9748275
- serCp1 (first gene serC, phosphoserine/phosphohydroxythreonine aminotransferase); -35 box ATGATA; -10 box AATAAT; strong evidence; PMID 14529615, 8018734
- cedAp (first gene cedA, cell division modulator); -35 box TTCGGA; -10 box TATGAA; weak evidence; PMID 14529615, 9427399
- hdeAp (first gene hdeA, periplasmic acid stress chaperone HdeA); -35 box ATGACA; -10 box TATAAC; strong evidence; PMID 14529615, 19352034, 23867204, 7854117
- rsdp2 (first gene rsd, regulator of sigma D); -35 box CTACCT; -10 box TAACAT; strong evidence; PMID 10368152, 14529615
- pfkAp2 (first gene pfkA, 6-phosphofructokinase 1); -10 box TTATACTA; strong evidence; PMID 19838295, 19838305, 7623667, 3158524
- mlcp1 (first gene mlc, DNA-binding transcriptional repressor Mlc); -35 box CGACAC; -10 box TAGCCT; strong evidence; PMID 11340070, 14529615, 15916829, 9484893
- mlcp2 (first gene mlc, DNA-binding transcriptional repressor Mlc); -35 box TTGAAG; -10 box GATTAT; strong evidence; PMID 11340070, 14529615, 16818608, 9484893
- cydDp (first gene cydD, heme ABC transporter subunit CydD); -35 box GTAAAG; -10 box GACTAT; strong evidence; PMID 14529615, 9335308
- yjeFp1 (first gene nnr, NAD(P)HX epimerase / NAD(P)HX dehydratase); -35 box ATAGGC; -10 box TAAAAT; confirmed evidence; PMID 14529615, 21398637, 8830270
- yjeFp2 (first gene nnr, NAD(P)HX epimerase / NAD(P)HX dehydratase); -35 box GTGCCA; -10 box TATTGT; confirmed evidence; PMID 14529615, 21398637, 8830270
- yjeFp3 (first gene nnr, NAD(P)HX epimerase / NAD(P)HX dehydratase); -35 box AGCCCA; -10 box TAATTT; confirmed evidence; PMID 14529615, 21398637, 8830270
- adiAp (first gene adiA, arginine decarboxylase, degradative); -35 box TTTACA; -10 box GATACT; strong evidence; PMID 14529615, 8383109

Genes transcribed (1721):
3'ETS-leuZ, G7121, accA, accB, accC, accD, aceA, aceB, aceE, aceF, aceK, acnA, acnB, acpP, acpS, acrA, acrB, acrD, acrE, acrF, acrR, acrZ, acs, actP, ada
add, adeD, adhE, adiA, agaA, agaB, agaC, agaD, agaI, agaR, agaS, agaV, agaW, ahpC, ahpF, aidB, alaC, alaE, alaT, alaU, alaV, alaW, alaX, aldA, alkA
alkB, allB, allC, allD, allE, allW, alsA, alsB, alsC, alsE, alsR, amiA, amiB, ampC, ampG, amyA, ansB, appA, appB, appC, appX, appY, apt, araA, araB
araC, araD, araE, araF, araG, araH, araJ, arcA, arfA, argA, argB, argC, argD, argE, argF, argG, argH, argI, argO, argQ, argR, argS, argU, argV, argW
argX, argY, argZ, ariR, aroA, aroB, aroD, aroF, aroG, aroH, aroK, aroL, aroM, aroP, arrS, arsB, arsC, arsR, artI, artJ, artM, artP, artQ, ascB, ascF
asnA, asnC, asnT, asnU, asnV, aspA, aspV, aspX, asr, astA, astB, astC, astD, astE, atpA, atpB, atpC, atpD, atpE, atpF, atpG, atpH, atpI, azoR, azuC
azuR, b0725, bamC, bcp, bcsB, bcsE, bcsF, bcsG, bcsZ, bdcA, betA, betB, betI, betT, bglJ, bglX, bhsA, bidA, bioA, bioB, bioC, bioD, bioF, bluF, bluR
bolA, bssS, btuB, btuD, btuE, btuF, cadA, cadB, cadC, caiA, caiB, caiC, caiD, caiE, caiF, caiT, can, carA, carB, cas1, cas2, cas3, casA, casB, casC
casD, casE, cbl, cbpA, cbpM, ccmA, ccmB, ccmC, ccmD, ccmE, ccmF, ccmG, ccmH, ccp, cdd, cecR, cedA, cfa, chiA, chiX, cho, chpB, chpS, cirA, clpA
clpB, clpP, clpX, cmk, cmoM, coaD, cobS, cobT, cobU, codA, codB, copA, corA, cpdB, cpxA, cpxP, cpxQ, cpxR, creA, creB, creC, creD, crp, crr, csgA
csgB, csgC, csgD, csgE, csgF, csgG, csiE, cspA, cspB, cspC, cspD, cspE, csqR, csrA, csrB, cstA, cusA, cusB, cusC, cusF, cusR, cusS, cutA, cvpA, cyaA
cyaR, cydA, cydB, cydC, cydD, cynR, cynS, cynT, cynX, cyoA, cyoB, cyoC, cyoD, cyoE, cysA, cysB, cysC, cysD, cysG, cysH, cysI, cysJ, cysK, cysM, cysN
cysP, cysT, cysU, cysW, cytR, dacC, dadA, dadX, dam, damX, dapA, dapB, dapD, dapE, dapF, dctA, dctR, dcuA, dcuB, dcuD, dcuR, dcuS, ddlB, deaD, decR
def, degQ, degS, deoA, deoB, deoC, deoD, dgcN, dgcT, dgcZ, dgoA, dgoD, dgoK, dgoR, dgoT, dicB, dicC, dinB, dinF, dinG, dinI, dinJ, dinQ, dkgA, dksA
dmsA, dmsB, dmsC, dmsD, dnaA, dnaG, dnaN, dppA, dppB, dppC, dppD, dppF, dps, dsbA, dsbC, dsdA, dsdC, dsdX, dsrA, dtpA, dusB, dut, dxs, ebgA, ebgC
ecpA, eda, edd, efeU, efp, emrA, emrB, eno, entA, entB, entC, entD, entE, entF, entH, entS, envZ, epd, eptB, era, esrE, evgA, evgL, evgS, exbB
exbD, exuR, fabA, fabB, fabD, fabF, fabG, fabH, fadA, fadB, fadD, fadI, fadJ, fadR, fau, fbaA, fdnG, fdnH, fdnI, fdx, feaB, feaR, fecI, fecR, feoA
feoB, feoC, fepA, fepB, fepC, fepD, fepE, fepG, fes, fhuA, fhuB, fhuC, fhuD, fhuF, fimA, fimB, fimC, fimD, fimE, fimF, fimG, fimH, fimI, fimR2, fis
fiu, fixA, fixB, fixC, fixX, fkpB, fldB, flgA, flgB, flgC, flgD, flgE, flgF, flgG, flgH, flgI, flgJ, flgM, flgN, flhA, flhB, flhC, flhD, flhE, fliA
fliD, fliE, fliF, fliG, fliH, fliI, fliJ, fliK, fliL, fliM, fliN, fliO, fliP, fliQ, fliR, fliS, fliT, fliZ, flu, fmt, fnr, fnrS, focA, folA, folE
folK, fpr, frc, frdA, frdB, frdC, frdD, frlA, frlB, frlC, frlD, frlR, frr, frsA, fruA, fruB, fruK, ftnA, ftnB, ftsA, ftsH, ftsI, ftsK, ftsL, ftsO
ftsQ, ftsW, ftsZ, fucA, fucI, fucK, fucO, fucP, fucR, fucU, fumA, fumB, fumC, fur, gabD, gabP, gabT, gadA, gadB, gadC, gadE, gadF, gadX, galE, galK
galM, galP, galR, galS, galT, gapA, garK, garL, garP, garR, gatA, gatB, gatC, gatD, gatY, gatZ, gcd, gcl, gcvA, gcvB, gcvH, gcvP, gcvR, gcvT, gdhA
gfcA, glcA, glcB, glcC, glcD, glcE, glcF, glcG, glgA, glgB, glgC, glgP, glgX, glk, glmS, glmU, glmY, glmZ, glnA, glnB, glnG, glnL, glnQ, glnS, glnU
glnV, glnW, glnX, glnZ, gloA, glpA, glpB, glpC, glpD, glpF, glpK, glpQ, glpT, glpX, glrK, gltA, gltB, gltD, gltF, gltI, gltJ, gltK, gltL, gltT, gltU
gltV, gltW, gltX, gluQ, glxK, glxR, glyA, glyQ, glyS, glyT, glyU, glyV, glyW, glyX, glyY, gmk, gnd, gndA, gnsA, gntK, gntP, gntR, gntT, gntU, gor
gph, gpmA, gpsA, gpt, grcA, greA, groL, groS, grxB, grxC, grxD, gsk, gspA, gspB, gspC, gspD, gspE, gspF, gspG, gspH, gspI, gspJ, gspK, gspL, gspM
gspO, guaA, guaB, gutM, gutQ, gyrA, gyrB, hchA, hdeA, hdeB, hdeD, hemA, hemB, hemF, hemH, hemN, hflC, hflD, hflK, hflX, hfq, hha, hicA, hicB, higA
higB, hipA, hipB, hisA, hisB, hisF, hisH, hisI, hisJ, hisM, hisP, hisQ, hisR, hisS, hiuH, hns, hofB, hofC, hokD, hpf, hpt, hscA, hscB, hslJ, htrE
hupB, hyaA, hyaB, hyaC, hyaD, hyaE, hyaF, hybA, hybB, hybC, hybD, hybE, hybF, hybG, hybO, hyi, hypF, ibsC, ibsD, icd, idlP, idnK, idnR, ihfB, ileS
ileT, ileU, ileV, ileX, ilvA, ilvB, ilvC, ilvD, ilvE, ilvG, ilvH, ilvI, ilvL, ilvM, ilvN, ilvX, ilvY, inaA, infA, infB, infC, insD7, intQ, intS, iraD
iraM, iraP, iscA, iscR, iscS, iscU, iscX, ispA, ispH, isrC, istR, ivbL, katG, kbaY, kbaZ, kbl, kdpA, kdpB, kdpC, kdpF, kdsA, kdsB, kdsC, kdsD, lacA
lacI, lacY, lacZ, lamB, lapA, lapB, ldtC, leuA, leuB, leuC, leuD, leuL, leuO, leuP, leuQ, leuT, leuU, leuV, leuW, leuX, leuZ, lexA, lgt, lhr, lipB
livF, livG, livH, livJ, livK, livM, lldD, lldP, lldR, loiP, lolA, lon, lpd, lptA, lptB, lptC, lptD, lptM, lpxC, lpxT, lrp, lspA, lsrK, lsrR, lysA
lysC, lysO, lysP, lysR, lysT, lysU, lysV, lysW, lyxK, malE, malF, malG, malH, malI, malK, malM, malP, malQ, malS, malT, malX, malY, manA, manX, manY
manZ, marA, marB, marR, mazE, mazF, mcbA, mdh, mdtE, mdtF, mdtI, mdtJ, mdtU, melA, melB, melR, menA, mepH, metA, metB, metC, metF, metG, metH, metI
metJ, metK, metL, metN, metQ, metT, metU, metV, metW, metY, metZ, mfd, mglA, mglB, mglC, mgrR, mgtA, mgtL, mgtS, mhpA, mhpB, mhpC, mhpD, mhpE, mhpF
mhpR, miaA, micC, micF, mioC, mlc, mlrA, mltF, mngB, mngR, mnmG, mntH, mntP, mntS, modA, modB, modC, moeA, moeB, mpl, mprA, mqsA, mqsR, mraY, mraZ
mreB, mreC, mreD, mrp, msrB, msrP, msrQ, mtlA, mtlD, mtlR, mtn, mtr, mukB, mukE, mukF, murC, murD, murE, murF, murG, murI, murP, murQ, murR, mutL
mzrA, nadB, nadE, nagA, nagB, nagC, nagE, nanA, nanE, nanK, nanQ, nanT, nanY, napA, napB, napC, napD, napF, napG, napH, narG, narH, narI, narJ, narK
narL, narS, narU, narX, ndh, nei, nemA, nemR, nfeF, nfo, nfsA, nfsB, nfuA, nhaA, nhaR, nirB, nirC, nirD, nlpD, nnr, nohA, npr, nrdA, nrdB, nrdD
nrdE, nrdF, nrdG, nrdH, nrdI, nrdR, nrfA, nrfB, nrfC, nrfD, nrfE, nrfF, nrfG, nudB, nuoA, nuoB, nuoC, nuoE, nuoF, nuoG, nuoH, nuoI, nuoJ, nuoK, nuoL
nuoM, nuoN, nupC, nupG, nusA, nusB, obgE, ohsC, ompA, ompC, ompF, ompN, ompR, ompX, opgG, opgH, osmB, osmC, osmE, osmY, oxc, oxyR, oxyS, paaA, paaB
paaC, paaD, paaE, paaF, paaG, paaH, paaI, paaJ, paaK, paaX, paaY, pabA, panB, panC, panD, panF, patZ, pck, pcm, pcnB, pdeL, pdhR, pdxJ, pepA, pepD
pepP, pfkA, pflA, pflB, pgi, pgk, pgpA, pgpB, pheA, pheL, pheP, pheU, pheV, phnC, phnD, phnE1, phnF, phnG, phnH, phnI, phnJ, phnK, phnL, phnM, phnN
phnO, phnP, phoA, phoB, phoE, phoH, phoR, phoU, pitB, plaR, pldA, plsX, pncB, pnp, pntA, pntB, polB, poxB, ppdD, ppiA, ppiD, ppsA, pqiA, pqiB, pqiC
preA, preT, prfA, prfC, priB, prlF, prmA, prmC, proK, proL, proM, proP, proS, proV, proW, proX, prpR, prs, psiE, psiF, pspF, pssA, pssL, pstA, pstB
pstC, pstS, pta, pth, ptrA, ptsG, ptsH, ptsI, ptsN, purA, purB, purC, purD, purE, purF, purH, purK, purL, purM, purN, purR, purT, purU, putA, putP
pykA, pykF, pyrC, pyrD, pyrF, pyrH, qseB, qseC, rapA, rapZ, rarA, rbfA, rbn, rbsA, rbsB, rbsC, rbsD, rbsK, rbsR, rbsZ, rcnA, rcnB, rcnR, rcsA, rcsB
rcsD, rdlD, recA, recB, recC, recD, recF, recG, recJ, recN, recO, recQ, recX, relA, relB, relE, rep, rfaD, rffC, rffG, rffH, rffM, rhaA, rhaB, rhaD
rhaR, rhaS, rhaT, ribA, ribD, ribE, ribF, rihB, rimK, rimM, rimP, rirA, rlmE, rluA, rnb, rnc, rnd, rne, rnlA, rnlB, rnpB, rnt, rpe, rpiB, rplB
rplC, rplD, rplI, rplP, rplQ, rplS, rplT, rplU, rplV, rplW, rplY, rpmA, rpmC, rpmI, rpoA, rpoD, rpoE, rpoH, rpoN, rpoS, rpoZ, rpsA, rpsB, rpsC, rpsD
rpsF, rpsJ, rpsK, rpsM, rpsO, rpsP, rpsQ, rpsR, rpsS, rpsU, rraA, rraB, rrfA, rrfB, rrfC, rrfD, rrfE, rrfF, rrfG, rrfH, rrlA, rrlB, rrlC, rrlD, rrlE
rrlG, rrlH, rrsA, rrsB, rrsC, rrsD, rrsE, rrsG, rrsH, rsd, rseA, rseB, rseC, rseD, rsmG, rsmH, rutR, ruvC, rybA, rydC, ryeA, ryfD, ryhB, ryjB, safA
sbcC, sbcD, sdhA, sdhB, sdhC, sdhD, sdhX, sdiA, secB, secG, serA, serC, serT, serU, serV, serW, serX, setA, sfsA, sgbE, sgbH, sgbU, sgrR, sgrS, sgrT
shiA, shoB, sibA, sibB, sibD, sibE, sixA, slmA, slp, sodA, sodB, sohB, sokB, sokC, soxR, soxS, speA, speB, speD, speE, spf, spfP, spoT, spy, sraG
srkA, srlA, srlB, srlD, srlE, srlR, sroA, sroC, sroD, ssb, ssnA, ssrA, ssrS, ssuA, ssuB, ssuC, ssuD, ssuE, stfQ, stfZ, stpA, sucA, sucB, sucC, sucD
sufA, sufB, sufC, sufD, sufE, sufS, sulA, sutR, sxy, symE, symR, tatA, tatB, tatC, tatD, tcyJ, tdh, tfaQ, tff, thiB, thiL, thiP, thiQ, thrA, thrB
thrC, thrL, thrT, thrU, thrV, thrW, thyA, tnaA, tnaB, tnaC, tomB, tonB, topA, torA, torC, torD, torR, tpiA, tpr, tpx, treB, treC, treR, trmD, trmH
trpA, trpB, trpC, trpD, trpE, trpL, trpR, trpS, truB, trxA, trxC, tsaE, tsf, tsr, tsx, ttdA, ttdB, ttdT, tufA, tufB, tynA, tyrA, tyrB, tyrP, tyrR
tyrT, tyrU, tyrV, ubiA, ubiC, ubiG, ubiH, ubiI, ubiX, udp, ugpA, ugpB, ugpC, ugpE, ugpQ, uhpT, uhpU, uidR, ulaA, ulaB, ulaC, ulaD, ulaE, ulaF, umpG
umpH, umuC, umuD, upp, uraA, uspA, uvrA, uvrB, uvrC, uvrD, uvrY, uxaA, uxaB, uxaC, uxuA, uxuB, uxuR, valS, valT, valU, valV, valW, valX, valY, waaA
waaB, waaC, waaF, waaG, waaH, waaJ, waaL, waaO, waaP, waaQ, waaS, waaU, waaY, waaZ, wcaA, wcaB, wecA, wecB, wecC, wecE, wecF, wza, wzb, wzc, wzxE
wzyE, wzzE, xapA, xapB, xapR, xerC, xerD, xseA, xseB, xtpA, xylE, yacC, yadS, yadV, yafN, yafO, yafP, yafQ, yagK, yaiA, yajG, yajO, ybbY, ybdN, ybdZ
ybeD, ybhF, ybhG, ybhL, ybhR, ybhS, ybiB, ybjC, ybjN, ycaR, yccA, ycdZ, yceI, yceJ, ycgZ, ychA, ychF, ychH, ychO, ychQ, yciB, yciC, yciE, yciH, yciW
yciX, ydeI, ydeJ, ydeM, ydeN, ydeO, ydeP, ydfA, ydfB, ydfC, ydfD, ydfE, ydfW, ydfX, ydjM, yeaE, yeaR, yebB, yebC, yebE, yebG, yefM, yegR, yegZ, yehF
yeiB, yfaE, yfdE, yfdV, yfdX, yffB, yfgG, yfiB, yfiR, ygeA, ygeH, ygfB, yhaV, yhbE, yhdT, yhfA, yhgH, yhhY, yhiD, yhjR, yhjX, yiaK, yiaL, yiaM, yiaN
yiaO, yibN, yigA, yigB, yihI, yihS, yihT, yihU, yihV, yjbE, yjbF, yjbG, yjbH, yjcH, yjeV, yjjQ, yjjZ, ykgM, ykgO, ykgR, yliM, ymgA, ymgC, ymiA, ymiC
ynfE, ynfF, ynfG, ynfH, yoaE, yoaG, yobF, yoeB, yojI, ypfN, yqhD, yqjA, yrbG, yrbN, ysgA, ytiC, ytiD, zinT, zntA, znuB, znuC
